Signaling by Notch
Organism: Homo sapiens
Source: CellPhoneDB v5

Ligand -> receptor pairs (+ joins subunits):
DLL1 -> NOTCH1 (ligand-receptor; PMID 22353464)
DLL1 -> NOTCH2 (ligand-receptor; PMID 22353464)
DLL1 -> NOTCH4 (ligand-receptor; PMID 22353464)
DLL1 -> NOTCH3 (ligand-receptor; PMID 22353464)
JAG1 -> NOTCH1 (ligand-receptor; PMID 22353464)
JAG1 -> NOTCH2 (ligand-receptor; PMID 22353464)
JAG1 -> NOTCH4 (ligand-receptor; PMID 22353464)
JAG1 -> NOTCH3 (ligand-receptor; PMID 22353464)
DLK1 -> NOTCH1 (ligand-receptor; PMID 22353464)
DLK1 -> NOTCH2 (ligand-receptor; PMID 22353464)
DLK1 -> NOTCH4 (ligand-receptor; PMID 22353464)
DLK1 -> NOTCH3 (ligand-receptor; PMID 22353464)
CNTN1 -> NOTCH1 (ligand-receptor; PMID 14567914)
CNTN1 -> NOTCH2 (ligand-receptor; PMID 14567914)
DLL4 -> NOTCH1 (ligand-receptor; PMID 22353464)
DLL4 -> NOTCH2 (ligand-receptor; PMID 22353464)
DLL4 -> NOTCH4 (ligand-receptor; PMID 22353464)
DLL4 -> NOTCH3 (ligand-receptor; PMID 22353464)
DLL3 -> NOTCH1 (ligand-receptor; PMID 22353464)
DLL3 -> NOTCH2 (ligand-receptor; PMID 22353464)
DLL3 -> NOTCH4 (ligand-receptor; PMID 22353464)
DLL3 -> NOTCH3 (ligand-receptor; PMID 22353464)
JAG2 -> NOTCH1 (ligand-receptor; PMID 22353464)
JAG2 -> NOTCH2 (ligand-receptor; PMID 22353464)
JAG2 -> NOTCH4 (ligand-receptor; PMID 22353464)
JAG2 -> NOTCH3 (ligand-receptor; PMID 22353464)

Ligand-side genes: CNTN1 (Contactin-1); DLK1 (Protein delta homolog 1); DLL1 (Delta-like protein 1); DLL3 (Delta-like protein 3); DLL4 (Delta-like protein 4); JAG1 (Protein jagged-1); JAG2 (Protein jagged-2)
Receptor genes: NOTCH1 (Neurogenic locus notch homolog protein 1); NOTCH2 (Neurogenic locus notch homolog protein 2); NOTCH3 (Neurogenic locus notch homolog protein 3); NOTCH4 (Neurogenic locus notch homolog protein 4)